Pathway: L-asparagine biosynthesis
Organism: Treponema pallidum (strain DSM 117211 / Nichols)

Class: Amino-acid biosynthesis

Sub-pathway: L-asparagine from L-aspartate (ammonia route)
Step 1 of 1: Aspartate--ammonia ligase, gene asnA (TP_0556), UniProt O83567, EC 6.3.1.1
  L-aspartate + NH4(+) + ATP = L-asparagine + AMP + diphosphate + H(+) [RHEA:11372]
  Location: Cytoplasm
  Evidence for the pathway: by sequence model
